1,4-dihydroxy-2-naphthoate biosynthesis in Shewanella sp. (strain MR-4)

Class: Quinol/quinone metabolism

Sub-pathway: 1,4-dihydroxy-2-naphthoate from chorismate
Step 2 of 7: 2-succinyl-5-enolpyruvyl-6-hydroxy-3-cyclohexene-1-carboxylate synthase, gene menD (Shewmr4_3767), UniProt Q0HDN7, EC 2.2.1.9
  isochorismate + 2-oxoglutarate + H(+) = 5-enolpyruvoyl-6-hydroxy-2-succinyl-cyclohex-3-ene-1-carboxylate + CO2 [RHEA:25593]
  Cofactors: Mg(2+), Mn(2+), thiamine diphosphate
  Evidence for the pathway: by sequence model
